Regulon: YczG regulon
Species: Bacillus subtilis subsp. subtilis str. 168
Database: RegPrecise 3
Biological process: Utilization of aromatic compounds
Regulator family: ArsR
Regulator locus tag: BSU03880
Regulog: YczG - Bacillales
Regulator type: Transcription factor
Regulation mode: repressor
Size: 3 genes in 2 operons
Method: comparative genomics reconstruction; positions are relative to the first gene's start codon

Regulated operons:
- ycnE-nfrA2. Site: GTTCGATGAAATTCGAAC at -50 (score 6.2). Genes: ycnE (BSU03870): Putative monooxygenase; nfrA2 (BSU03860): NAD(P)H-dependent nitro/flavin reductase.
- yczG. Site: GTTCGAATTTCATCGAAC at -107 (score 6.2). Genes: yczG (BSU03880): Transcriptional regulator, ArsR family.
